Non-muscle-invasive Bladder Cancer Recurrence, Clinical Pathway
Enhanced Visualization Methods for First Transurethral Resection of Bladder Tumour in Suspected Non-muscle-invasive Bladder Cancer: A Health Technology Assessment. . Ont Health Technol Assess Ser. 2021;21(12):1-123. PMC8382283, AF5
